MNXR150638: pentalen-13-ol,reduced ferredoxin:oxygen 13-oxidoreductase

Reaction: 2 a reduced ferredoxin [iron-sulfur] cluster (MNXM169) + 2 H(+) (MNXM1) + Pentalen-13-ol (MNXM733312) + O2 (MNXM735438) = 2 an oxidized ferredoxin [iron-sulfur] cluster (MNXM178) + (2R,5R,8S)-2,10,10-Trimethyltricyclo[6.3.0.01,5]undec-6-ene-6-carbaldehyde (MNXM733308) + 2 H2O (WATER)
Mass and charge balanced.
Compounds:
- a reduced ferredoxin [iron-sulfur] cluster (MNXM169; metacycM:Reduced-ferredoxins), Fe2S2*8, charge 1, SMILES [*][*][Fe+2]1([*][*])[S-2][Fe+3]([*][*])([*][*])[S-2]1
- H(+) (MNXM1; mnx:PROTON), H, charge 1, SMILES [H+]
- Pentalen-13-ol (MNXM733312; keggC:C19938), C15H24O, charge 0, SMILES C[C@@H]1CC[C@H]2C(CO)=C[C@@H]3CC(C)(C)CC132
- O2 (MNXM735438; chebi:15379), O2, charge 0, SMILES O=O
- an oxidized ferredoxin [iron-sulfur] cluster (MNXM178; metacycM:Oxidized-ferredoxins), Fe2S2*8, charge 2, SMILES [*][*][Fe+3]1([*][*])[S-2][Fe+3]([*][*])([*][*])[S-2]1
- (2R,5R,8S)-2,10,10-Trimethyltricyclo[6.3.0.01,5]undec-6-ene-6-carbaldehyde (MNXM733308; chebi:181936), C15H22O, charge 0, SMILES C[C@@H]1CC[C@H]2C(C=O)=C[C@@H]3CC(C)(C)CC132
- H2O (WATER; mnx:WATER), H2O, charge 0, SMILES [H]O[H]
EC numbers: 1.14.15.32 (pentalenene oxygenase)

The same reaction in each source database:
- KEGG R09813 (pentalen-13-ol,reduced ferredoxin:oxygen 13-oxidoreductase): Pentalen-13-ol + 2 Reduced ferredoxin + 2 H+ + Oxygen <=> Pentalen-13-al + 2 Oxidized ferredoxin + 2 H2O
